Caption: The PAM signalling pathway and its downstream function. A: PAM pathway downstream function in normal cell; B: PAM pathway downstream function in cancer cell. PI3K: Phosphoinositide 3-kinase; mTOR: Mammalian target of rapamycin; PIP2: Phosphorylinositol 4,5-bisphosphate; PIP3: Phosphatidylinositol 3,4,5-trisphosphate
Paper: Flavonoids extract from Vitex negundo inhibit autophagy by targeting PI3K/AKT/mTOR/p70S6K/ULK signaling cascade in cancerous cells. Gunjan Garg, et al. World J Exp Med. 2025 Sep 20;15(3). PMC12781703, F3
Pathway figure: PAM signalling pathway and its downstream function
